Organism: Homo sapiens
Source: OmniPath curated lncRNA targets

Targets, direction not stated (1):
- SLC1A2 (solute carrier family 1 member 2): ncRDeathDB; PMID 21110225

lncRNA: Ntab
